RHEA:46852: 5alpha-cholest-8-en-3-one + NADPH + H(+) = 5alpha-cholest-8-en-3beta-ol + NADP(+)

Left side:
- 5alpha-cholest-8-en-3-one [5α-cholest-8-en-3-one]: CHEBI:87056; formula C27H44O, charge 0; SMILES CC(C)CCC[C@@H](C)[C@H]1CC[C@H]2C3=C(CC[C@]12C)[C@@]1(C)CCC(=O)C[C@@H]1CC3
- NADPH [NADPH(4−)]: CHEBI:57783; formula C21H26N7O17P3, charge -4; SMILES NC(=O)C1=CN([C@@H]2O[C@H](COP(=O)([O-])OP(=O)([O-])OC[C@H]3O[C@@H](n4cnc5c(N)ncnc54)[C@H](OP(=O)([O-])[O-])[C@@H]3O)[C@@H](O)[C@H]2O)C=CC1
- H(+) [hydron]: CHEBI:15378; formula H, charge 1; SMILES [H+]
Right side:
- 5alpha-cholest-8-en-3beta-ol [5α-cholest-8-en-3β-ol]: CHEBI:16608; formula C27H46O, charge 0; SMILES CC(C)CCC[C@@H](C)[C@H]1CC[C@H]2C3=C(CC[C@]12C)[C@@]1(C)CC[C@H](O)C[C@@H]1CC3
- NADP(+) [NADP(3−)]: CHEBI:58349; formula C21H25N7O17P3, charge -3; SMILES NC(=O)c1ccc[n+]([C@@H]2O[C@H](COP(=O)([O-])OP(=O)([O-])OC[C@H]3O[C@@H](n4cnc5c(N)ncnc54)[C@H](OP(=O)([O-])[O-])[C@@H]3O)[C@@H](O)[C@H]2O)c1
Reaction SMILES (left to right): [H][C@@]12CC/C3=C(/CC[C@@]4(C)[C@@]3([H])CC[C@]4([H])[C@H](C)CCCC(C)C)[C@@]1(C)CCC(=O)C2.NC(=O)C1=CN([C@@H]2O[C@H](COP(=O)([O-])OP(=O)([O-])OC[C@H]3O[C@@H](N4C=NC5=C4N=CN=C5N)[C@H](OP(=O)([O-])[O-])[C@@H]3O)[C@@H](O)[C@H]2O)C=CC1.[H+]>>[H][C@@]12CCC3=C(CC[C@@]4(C)[C@@]3([H])CC[C@]4([H])[C@H](C)CCCC(C)C)[C@@]1(C)CC[C@H](O)C2.NC(=O)C1=CC=C[N+]([C@@H]2O[C@H](COP(=O)([O-])OP(=O)([O-])OC[C@H]3O[C@@H](N4C=NC5=C4N=CN=C5N)[C@H](OP(=O)([O-])[O-])[C@@H]3O)[C@@H](O)[C@H]2O)=C1
Status: approved, chemically balanced.
Gene Ontology function: GO:0000253 3-beta-hydroxysteroid 3-dehydrogenase (NADP+) activity
Cross-references: Reactome R-HSA-9945804.1
Specific form of: a 3beta-hydroxysteroid + NADP(+) = a 3-oxosteroid + NADPH + H(+) (RHEA:34787)

Enzymes curated in Swiss-Prot (3 proteins, 3 organisms):
- Homo sapiens (Human): HSD17B7, 3-keto-steroid reductase/17-beta-hydroxysteroid dehydrogenase 7 (P56937; physiological direction left-to-right; experimental; PMID:11165030)
- Mus musculus (Mouse): Hsd17b7, 3-keto-steroid reductase/17-beta-hydroxysteroid dehydrogenase 7 (O88736; physiological direction left-to-right; by similarity)
- Rattus norvegicus (Rat): Hsd17b7, 3-keto-steroid reductase/17-beta-hydroxysteroid dehydrogenase 7 (Q62904; physiological direction left-to-right; by similarity)

Literature: PMID:11165030
